Smarcd3 (MGI:MGI:1914243)
Organism: Mus musculus
Type: Gene Ontology causal activity model

Annotated activities:
- Smarcd3 acts causally upstream of or within cardiac right ventricle formation (results in formation of anatomical entity heart) [PMID 17519332]
- Smarcd3 acts causally upstream of or within muscle cell differentiation [PMID 15525990]
- Smarcd3 acts causally upstream of or within heart morphogenesis [PMID 15525990]
- Smarcd3 acts causally upstream of or within regulation of protein binding [PMID 15525990]
- Smarcd3 acts causally upstream of or within positive regulation of DNA-templated transcription [PMID 15525990]
- Smarcd3 acts causally upstream of or within secondary heart field specification [PMID 17519332]
- Smarcd3 has protein binding; input Gata4 [PMID 15525990]
Other statements:
- Smarcd3 (part of SWI/SNF superfamily-type complex) [PMID 24335282]
- Smarcd3 (part of nBAF complex) [PMID 23785148]
- Smarcd3 (part of npBAF complex) [PMID 23785148]